DDX53
Organism: Homo sapiens
Identifier: Q86TM3
Protein name: Probable ATP-dependent RNA helicase DDX53

Regulation collected from pathway and interaction resources:
- hsa-miR-200b-3p targets the mRNA of DDX53 [miRTarBase; PMID 24174534]
- Small molecules without a cited paper, each acts on DDX53: 60750 [CancerDrugsDB]

Intercellular roles and location: intracellular